Salb-GEM: NAD Metabolism
Organism: Streptomyces albus J1074
6 reactions and 4 genes.
The model file names no subsystems; reactions are grouped by the subsystem or pathway that their identifiers have in BiGG, VMH, KEGG or MetaCyc, so a group may be only a fragment of its pathway.

1. Deaminido NAD diphosphatase (DNADDP), EC 3.6.1.22
   Deamino-NAD+ + H2O -> AMP + 2 H+ + Nicotinate D-ribonucleotide  (cytoplasm)
   Genes: XNR_1617
   Note: Included by getModelFromHomology

2. Nicotinate D-ribonucleotide phosphohydrolase (NT5C), EC 3.1.3.5
   H2O + Nicotinate D-ribonucleotide -> nicotinate nucleoside + Phosphate  (cytoplasm)
   Genes: XNR_3310
   Note: Included by getModelFromHomology

3. Purine-nucleoside phosphorylase (NP1), EC 2.4.2.1
   H+ + Nicotinate + alpha-D-Ribose 1-phosphate <-> nicotinate nucleoside + Phosphate  (cytoplasm)
   Genes: XNR_4012
   Note: Included by getModelFromHomology

4. NAD synthase (glutamine-hydrolysing) (NADS2), EC 6.3.5.1
   ATP + Deamino-NAD+ + L-Glutamine + H2O -> AMP + L-Glutamate + H+ + NAD+ + Diphosphate  (cytoplasm)
   Genes: XNR_4626
   Note: Included by getModelFromHomology

5. Purine-nucleoside phosphorylase (PNP), EC 2.4.2.1
   H+ + Nicotinamide + alpha-D-Ribose 1-phosphate <-> Phosphate + N-Ribosylnicotinamide  (cytoplasm)
   Genes: XNR_4012
   Note: Included by getModelFromHomology

6. Adenosine kinase (NMNHYD), EC 3.1.3.5
   Phosphate + N-Ribosylnicotinamide <-> H2O + NMN  (cytoplasm)
   Genes: XNR_3310
   Note: Included by getModelFromHomology